Pathway figure: TGFB signalling pathway
Paper: Hepatic stem cells and transforming growth factor β in hepatocellular carcinoma. Avijit Majumdar, et al. Nat Rev Gastroenterol Hepatol. ;9(9):530-538. PMC3745216, Figure 3
Text mining of the figure suggests these Homo sapiens genes: KEAP1, RBX1, CUL3, SMAD3, SKP1, CUL1, BTRC, SMAD4, CDH1

Caption: The TGF-β signalling pathway. This pathway is initiated by a TGF-β signal, which activates TGFR-2 that in turn activates TGFR-1. The adaptor protein β-II spectrin is phosphorylated by TGFR-1 and recruits SMAD proteins to the receptor. The tumour suppressor SMAD4, becomes associated with SMAD homologues after they are phosphorylated, and a complex, made up of SMAD3, SMAD4, and phosphorylated β-II spectrin, is created to maintain signalling that fosters the normal growth of cells. The RBX1–SCF(BTRC) complex regulates the proteosomal degradation of SMAD3 by polyubiquitination. Praja1 is responsible for the proteosomal degradation of β-II spectrin. This occurs after specific genes, including CDKN1A (also known as p21), CDKN2B (also known as p15), PAI1, and CDH1 have been activated by SMAD complexes. In HCC, as in almost all gastrointestinal cancers, the TGF-β pathway is inactivated. NRF2 induces the expression of cytoprotective genes and is inhibited by KEAP1, which is associated with an increase in tumour cell migration. KEAP1 forms a complex with CUL3–RBX1, which then polyubiquitinates NRF2, thereby targeting it for proteosomal degradation. The novel triterpenoid RTA 402 (which is now in clinical trials for the treatment of HCC) inhibits KEAP1 and Praja1 and thereby exerts its antitumour activity. Abbreviations: HCC, hepatocellular carcinoma; SBE, SMAD binding element; TGF-β, transforming growth factor β; TGFR, TGF-β receptor.
